SBML model, repository sybila/biodivine-boolean-models: Regan2022 - Mechanosensitive EMT model with autocrine TGFbeta signaling (part 2 of 3)

Publication: PMID 36968076

This model is an expansion of the Regan2022 - Mechanosensitive EMT model (MODEL2208050001); it includes a TGFβ signaling module and autocrine signaling in mesenchymal cells. The expanded 150-node (630 link) modular model undergoes EMT triggered by biomechanical and growth signaling crosstalk, or by TGFβ. As its predecessor, this model also reproduces the ability of the core EMT transcriptional network to maintain distinct epithelial, hybrid E/M and mesenchymal states, as well as EMT driven by mitogens such as EGF on stiff ECM. We also reproduce the observed lack of stepwise MET, in that our model's dynamics does not pass through the hybrid E/M state during MET. We show that in the absence of strong autocrine signals such as TGFβ (not included in this version), cells cannot maintain their mesenchymal state in the absence of mitogens, on softer matrices, or at high cell density. In contrast, potent autocrine signaling can stabilize the mesenchymal state in all but very dense monolayers on soft ECM. This expanded model also reproduces the inhibitory effects of TGFβ on proliferation and anoikis resistance in mesenchymal cells, as well as its ability to trigger apoptosis on soft ECM vs. EMT on stiff matrices. The model offers several experimentally testable predictions related to the effect of neighbors on partial vs. full EMT, the tug of war between mitosis and the maintenance of migratory hybrid E/M states, as well as cell cycle defects in dynamic, heterogeneous populations of epithelial, hybrid E/M and mesenchymal cells.

- HMGA2: level 1 if SMAD2_3_4 = 1; otherwise 0
   inputs: SMAD2_3_4 (activates)
- ILK_Rictor: level 1 if ILK = 1 and TGF_bRII = 1 and TGF_bRI = 1; otherwise 0
   inputs: ILK (activates), TGF_bRII (activates), TGF_bRI (activates)
- p15: level 1 if FoxO3 = 0 and FoxO1 = 0 and SMAD2_3_4 = 1 and Myc = 0 or FoxO3 = 0 and FoxO1 = 1 and Myc = 0 or FoxO3 = 1 and Myc = 0; otherwise 0
   inputs: FoxO3 (activates), FoxO1 (activates), SMAD2_3_4 (activates), Myc (inhibits)
- DUSP4: level 1 if SMAD2_3_4 = 1; otherwise 0
   inputs: SMAD2_3_4 (activates)
- Runx1: level 1 if SMAD2_3_4 = 1; otherwise 0
   inputs: SMAD2_3_4 (activates)
- SNAI1: level 1 if GSK3 = 0 and PAK1 = 0 and NfkB = 0 and HMGA2 = 0 and miR_34 = 0 and ZEB1_H = 1 and ZEB1 = 1 or GSK3 = 0 and PAK1 = 0 and NfkB = 0 and HMGA2 = 1 and ZEB1_H = 1 and ZEB1 = 1 or GSK3 = 0 and PAK1 = 0 and NfkB = 1 and ZEB1_H = 0 and ZEB1 = 1 or GSK3 = 0 and PAK1 = 0 and NfkB = 1 and ZEB1_H = 1 or GSK3 = 0 and PAK1 = 1 or GSK3 = 1 and PAK1 = 0 and NfkB = 0 and HMGA2 = 1 and ZEB1_H = 1 and ZEB1 = 1 or GSK3 = 1 and PAK1 = 0 and NfkB = 1 and miR_34 = 0 and ZEB1_H = 0 and ZEB1 = 1 or GSK3 = 1 and PAK1 = 0 and NfkB = 1 and miR_34 = 0 and ZEB1_H = 1 or GSK3 = 1 and PAK1 = 0 and NfkB = 1 and miR_34 = 1 and ZEB1_H = 1 and ZEB1 = 1 or GSK3 = 1 and PAK1 = 1 and NfkB = 0 and miR_34 = 0 and ZEB1_H = 0 and ZEB1 = 1 or GSK3 = 1 and PAK1 = 1 and NfkB = 0 and miR_34 = 0 and ZEB1_H = 1 or GSK3 = 1 and PAK1 = 1 and NfkB = 0 and miR_34 = 1 and ZEB1_H = 1 and ZEB1 = 1 or GSK3 = 1 and PAK1 = 1 and NfkB = 1; otherwise 0
   inputs: GSK3 (inhibits), PAK1 (activates), NfkB (activates), HMGA2 (activates), miR_34 (inhibits), ZEB1_H (activates), ZEB1 (activates)
- LEF1: level 1 if NfkB = 0 and SMAD2_3_4 = 0 and miR_200 = 0 and ZEB1_H = 0 and ZEB1 = 1 or NfkB = 0 and SMAD2_3_4 = 0 and miR_200 = 0 and ZEB1_H = 1 or NfkB = 0 and SMAD2_3_4 = 0 and miR_200 = 1 and ZEB1_H = 1 or NfkB = 0 and SMAD2_3_4 = 1 or NfkB = 1; otherwise 0
   inputs: NfkB (activates), SMAD2_3_4 (activates), miR_200 (inhibits), ZEB1_H (activates), ZEB1 (activates)
- SNAI2: level 1 if N_bcatenin = 0 and SMAD2_3_4 = 0 and LEF1 = 0 and SNAI2 = 1 and Twist = 1 or N_bcatenin = 0 and SMAD2_3_4 = 0 and LEF1 = 1 and SNAI2 = 0 and Twist = 1 and N_bcatenin_H = 1 or N_bcatenin = 0 and SMAD2_3_4 = 0 and LEF1 = 1 and SNAI2 = 1 and Twist = 1 or N_bcatenin = 0 and SMAD2_3_4 = 1 and HMGA2 = 0 and LEF1 = 0 and SNAI2 = 1 and Twist = 1 or N_bcatenin = 0 and SMAD2_3_4 = 1 and HMGA2 = 0 and LEF1 = 1 and SNAI2 = 0 and Twist = 1 and N_bcatenin_H = 1 or N_bcatenin = 0 and SMAD2_3_4 = 1 and HMGA2 = 0 and LEF1 = 1 and SNAI2 = 1 and Twist = 1 or N_bcatenin = 0 and SMAD2_3_4 = 1 and HMGA2 = 1 or N_bcatenin = 1 and SMAD2_3_4 = 0 and Twist = 1 or N_bcatenin = 1 and SMAD2_3_4 = 1 and HMGA2 = 0 and Twist = 1 or N_bcatenin = 1 and SMAD2_3_4 = 1 and HMGA2 = 1; otherwise 0
   inputs: N_bcatenin (activates), SMAD2_3_4 (activates), HMGA2 (activates), LEF1 (activates), SNAI2 (activates), Twist (activates), N_bcatenin_H (activates)
- Twist: level 1 if NfkB = 0 and HMGA2 = 0 and SNAI1 = 1 and miR_34 = 0 and Casp3 = 0 or NfkB = 0 and HMGA2 = 1 and Casp3 = 0 or NfkB = 1 and HMGA2 = 0 and SNAI1 = 1 and Casp3 = 0 or NfkB = 1 and HMGA2 = 1 and Casp3 = 0; otherwise 0
   inputs: NfkB (activates), HMGA2 (activates), SNAI1 (activates), miR_34 (inhibits), Casp3 (inhibits)
- miR_34: level 1 if SNAI1 = 0 or SNAI1 = 1 and ZEB1_H = 0 and ZEB1 = 0; otherwise 0
   inputs: SNAI1 (inhibits), ZEB1_H (inhibits), ZEB1 (inhibits)
- miR_200: level 1 if c_Myb = 0 and SNAI1 = 0 or c_Myb = 0 and SNAI1 = 1 and Twist = 0 or c_Myb = 0 and SNAI1 = 1 and Twist = 1 and miR_200 = 0 and ZEB1_H = 0 and ZEB1 = 0 or c_Myb = 0 and SNAI1 = 1 and Twist = 1 and miR_200 = 0 and ZEB1_H = 0 and ZEB1 = 1 and p21 = 1 or c_Myb = 0 and SNAI1 = 1 and Twist = 1 and miR_200 = 0 and ZEB1_H = 1 and p21 = 1 or c_Myb = 0 and SNAI1 = 1 and Twist = 1 and miR_200 = 1 and ZEB1_H = 0 or c_Myb = 0 and SNAI1 = 1 and Twist = 1 and miR_200 = 1 and ZEB1_H = 1 and p21 = 1 or c_Myb = 1 and SNAI1 = 0 or c_Myb = 1 and SNAI1 = 1 and Twist = 0 or c_Myb = 1 and SNAI1 = 1 and Twist = 1 and ZEB1_H = 0 or c_Myb = 1 and SNAI1 = 1 and Twist = 1 and ZEB1_H = 1 and p21 = 1; otherwise 0
   inputs: c_Myb (activates), SNAI1 (inhibits), Twist (inhibits), miR_200 (activates), ZEB1_H (inhibits), ZEB1 (inhibits), p21 (activates)
- ZEB1_H: level 1 if LEF1 = 1 and SNAI2 = 0 and miR_200 = 0 and ZEB1 = 1 and N_bcatenin_H = 1 or LEF1 = 1 and SNAI2 = 1 and ZEB1 = 1 and N_bcatenin_H = 1; otherwise 0
   inputs: LEF1 (activates), SNAI2 (activates), miR_200 (inhibits), ZEB1 (activates), N_bcatenin_H (activates)
- ZEB1: level 1 if SNAI2 = 0 and miR_200 = 0 and b_catenin_TCF4 = 1 or SNAI2 = 1; otherwise 0
   inputs: SNAI2 (activates), miR_200 (inhibits), b_catenin_TCF4 (activates)
- N_bcatenin_H: level 1 if GSK3 = 0 and J_acatenin = 0 and N_bcatenin = 1 and miR_34 = 0 or GSK3 = 0 and J_acatenin = 1 and N_bcatenin = 1 and SMAD2_3_4 = 1 and miR_34 = 0 or GSK3 = 1 and J_acatenin = 0 and N_bcatenin = 1 and miR_34 = 0 and miR_200 = 0 and CyclinE = 0 and CyclinA = 0 or GSK3 = 1 and J_acatenin = 1 and N_bcatenin = 1 and SMAD2_3_4 = 1 and miR_34 = 0 and miR_200 = 0 and CyclinE = 0 and CyclinA = 0; otherwise 0
   inputs: GSK3 (inhibits), J_acatenin (inhibits), N_bcatenin (activates), SMAD2_3_4 (activates), miR_34 (inhibits), miR_200 (inhibits), CyclinE (inhibits), CyclinA (inhibits)
- Ecadherin_mRNA: level 1 if MCRIP1 = 0 and SNAI1 = 0 or MCRIP1 = 0 and SNAI1 = 1 and SNAI2 = 0 or MCRIP1 = 0 and SNAI1 = 1 and SNAI2 = 1 and Twist = 0 or MCRIP1 = 0 and SNAI1 = 1 and SNAI2 = 1 and Twist = 1 and ZEB1_H = 0 or MCRIP1 = 0 and SNAI1 = 1 and SNAI2 = 1 and Twist = 1 and ZEB1_H = 1 and ZEB1 = 0 or MCRIP1 = 1; otherwise 0
   inputs: MCRIP1 (activates), SNAI1 (inhibits), SNAI2 (inhibits), Twist (inhibits), ZEB1_H (inhibits), ZEB1 (inhibits)
- b_catenin_TCF4: level 1 if SNAI1 = 1 and SNAI2 = 1 and N_bcatenin_H = 1; otherwise 0
   inputs: SNAI1 (activates), SNAI2 (activates), N_bcatenin_H (activates)
- TGFb_secr: level 1 if miR_200 = 0 and b_catenin_TCF4 = 1; otherwise 0
   inputs: miR_200 (inhibits), b_catenin_TCF4 (activates)
- p21: level 1 if p21_mRNA = 1 and CyclinE = 0 and Casp3 = 0; otherwise 0
   inputs: p21_mRNA (activates), CyclinE (inhibits), Casp3 (inhibits)
- pRB: level 1 if p27Kip1 = 0 and CyclinD1 = 0 and CyclinE = 0 and CyclinA = 0 and Casp3 = 0 or p27Kip1 = 1 and CyclinD1 = 0 and CyclinA = 0 and Casp3 = 0; otherwise 0
   inputs: p27Kip1 (activates), CyclinD1 (inhibits), CyclinE (inhibits), CyclinA (inhibits), Casp3 (inhibits)
- p27Kip1: level 1 if FoxO3 = 0 and FoxO1 = 0 and Necl5 = 0 and CyclinD1 = 0 and CyclinA = 0 and CyclinB = 0 and Casp3 = 0 or FoxO3 = 0 and FoxO1 = 0 and Necl5 = 0 and CyclinD1 = 0 and CyclinA = 0 and CyclinB = 1 and Cdk1 = 0 and Casp3 = 0 or FoxO3 = 0 and FoxO1 = 0 and Necl5 = 1 and CyclinD1 = 0 and CyclinE = 0 and CyclinA = 0 and CyclinB = 0 and Casp3 = 0 or FoxO3 = 0 and FoxO1 = 0 and Necl5 = 1 and CyclinD1 = 0 and CyclinE = 0 and CyclinA = 0 and CyclinB = 1 and Cdk1 = 0 and Casp3 = 0 or FoxO3 = 0 and FoxO1 = 1 and Necl5 = 0 and CyclinD1 = 0 and CyclinE = 0 and CyclinB = 0 and Casp3 = 0 or FoxO3 = 0 and FoxO1 = 1 and Necl5 = 0 and CyclinD1 = 0 and CyclinE = 0 and CyclinB = 1 and Cdk1 = 0 and Casp3 = 0 or FoxO3 = 0 and FoxO1 = 1 and Necl5 = 0 and CyclinD1 = 0 and CyclinE = 1 and CyclinA = 0 and CyclinB = 0 and Casp3 = 0 or FoxO3 = 0 and FoxO1 = 1 and Necl5 = 0 and CyclinD1 = 0 and CyclinE = 1 and CyclinA = 0 and CyclinB = 1 and Cdk1 = 0 and Casp3 = 0 or FoxO3 = 0 and FoxO1 = 1 and Necl5 = 1 and CyclinD1 = 0 and CyclinA = 0 and CyclinB = 0 and Casp3 = 0 or FoxO3 = 0 and FoxO1 = 1 and Necl5 = 1 and CyclinD1 = 0 and CyclinA = 0 and CyclinB = 1 and Cdk1 = 0 and Casp3 = 0 or FoxO3 = 1 and FoxO1 = 0 and Necl5 = 0 and CyclinD1 = 0 and CyclinE = 0 and CyclinB = 0 and Casp3 = 0 or FoxO3 = 1 and FoxO1 = 0 and Necl5 = 0 and CyclinD1 = 0 and CyclinE = 0 and CyclinB = 1 and Cdk1 = 0 and Casp3 = 0 or FoxO3 = 1 and FoxO1 = 0 and Necl5 = 0 and CyclinD1 = 0 and CyclinE = 1 and CyclinA = 0 and CyclinB = 0 and Casp3 = 0 or FoxO3 = 1 and FoxO1 = 0 and Necl5 = 0 and CyclinD1 = 0 and CyclinE = 1 and CyclinA = 0 and CyclinB = 1 and Cdk1 = 0 and Casp3 = 0 or FoxO3 = 1 and FoxO1 = 0 and Necl5 = 1 and CyclinD1 = 0 and CyclinA = 0 and CyclinB = 0 and Casp3 = 0 or FoxO3 = 1 and FoxO1 = 0 and Necl5 = 1 and CyclinD1 = 0 and CyclinA = 0 and CyclinB = 1 and Cdk1 = 0 and Casp3 = 0 or FoxO3 = 1 and FoxO1 = 1 and Necl5 = 0 and CyclinD1 = 0 and CyclinB = 0 and Casp3 = 0 or FoxO3 = 1 and FoxO1 = 1 and Necl5 = 0 and CyclinD1 = 0 and CyclinB = 1 and Cdk1 = 0 and Casp3 = 0 or FoxO3 = 1 and FoxO1 = 1 and Necl5 = 1 and CyclinD1 = 0 and CyclinE = 0 and CyclinB = 0 and Casp3 = 0 or FoxO3 = 1 and FoxO1 = 1 and Necl5 = 1 and CyclinD1 = 0 and CyclinE = 0 and CyclinB = 1 and Cdk1 = 0 and Casp3 = 0 or FoxO3 = 1 and FoxO1 = 1 and Necl5 = 1 and CyclinD1 = 0 and CyclinE = 1 and CyclinA = 0 and CyclinB = 0 and Casp3 = 0 or FoxO3 = 1 and FoxO1 = 1 and Necl5 = 1 and CyclinD1 = 0 and CyclinE = 1 and CyclinA = 0 and CyclinB = 1 and Cdk1 = 0 and Casp3 = 0; otherwise 0
   inputs: FoxO3 (activates), FoxO1 (activates), Necl5 (inhibits), CyclinD1 (inhibits), CyclinE (inhibits), CyclinA (inhibits), CyclinB (inhibits), Cdk1 (inhibits), Casp3 (inhibits)
- Myc: level 1 if ERK = 0 and eIF4E = 0 and GSK3 = 0 and pRB = 0 and E2F1 = 1 or ERK = 0 and eIF4E = 1 and GSK3 = 0 and YAP = 0 and pRB = 0 and E2F1 = 1 or ERK = 0 and eIF4E = 1 and GSK3 = 0 and YAP = 1 and SMAD2_3_4 = 0 or ERK = 0 and eIF4E = 1 and GSK3 = 0 and YAP = 1 and SMAD2_3_4 = 1 and pRB = 0 and E2F1 = 1 or ERK = 0 and eIF4E = 1 and GSK3 = 1 and pRB = 0 and E2F1 = 1 or ERK = 1 and eIF4E = 0 and YAP = 0 and pRB = 0 and E2F1 = 1 or ERK = 1 and eIF4E = 0 and YAP = 1 and SMAD2_3_4 = 0 or ERK = 1 and eIF4E = 0 and YAP = 1 and SMAD2_3_4 = 1 and pRB = 0 and E2F1 = 1 or ERK = 1 and eIF4E = 1 and GSK3 = 0 or ERK = 1 and eIF4E = 1 and GSK3 = 1 and YAP = 0 and pRB = 0 and E2F1 = 1 or ERK = 1 and eIF4E = 1 and GSK3 = 1 and YAP = 1 and SMAD2_3_4 = 0 or ERK = 1 and eIF4E = 1 and GSK3 = 1 and YAP = 1 and SMAD2_3_4 = 1 and pRB = 0 and E2F1 = 1; otherwise 0
   inputs: ERK (activates), eIF4E (activates), GSK3 (inhibits), YAP (activates), SMAD2_3_4 (inhibits), pRB (inhibits), E2F1 (activates)
- CyclinD1: level 1 if GSK3 = 0 and YAP = 0 and p15 = 0 and p21 = 0 and Myc = 1 and E2F1 = 1 and CHK1 = 0 or GSK3 = 0 and YAP = 0 and p15 = 0 and p21 = 1 and pRB = 0 and Myc = 1 and E2F1 = 1 and CHK1 = 0 or GSK3 = 0 and YAP = 1 and p15 = 0 and p21 = 0 and Myc = 0 and E2F1 = 1 and CHK1 = 0 or GSK3 = 0 and YAP = 1 and p15 = 0 and p21 = 0 and Myc = 1 and CHK1 = 0 or GSK3 = 0 and YAP = 1 and p15 = 0 and p21 = 1 and pRB = 0 and Myc = 0 and CyclinD1 = 1 and E2F1 = 1 and CHK1 = 0 or GSK3 = 0 and YAP = 1 and p15 = 0 and p21 = 1 and pRB = 0 and Myc = 1 and E2F1 = 1 and CHK1 = 0 or GSK3 = 1 and YAP = 0 and p15 = 0 and p21 = 0 and Myc = 1 and E2F1 = 1 and CHK1 = 0 or GSK3 = 1 and YAP = 0 and p15 = 0 and p21 = 1 and pRB = 0 and Myc = 1 and CyclinD1 = 1 and E2F1 = 1 and CHK1 = 0 or GSK3 = 1 and YAP = 1 and p15 = 0 and p21 = 0 and Myc = 0 and CyclinD1 = 1 and E2F1 = 1 and CHK1 = 0 or GSK3 = 1 and YAP = 1 and p15 = 0 and p21 = 0 and Myc = 1 and CyclinD1 = 0 and E2F1 = 1 and CHK1 = 0 or GSK3 = 1 and YAP = 1 and p15 = 0 and p21 = 0 and Myc = 1 and CyclinD1 = 1 and CHK1 = 0 or GSK3 = 1 and YAP = 1 and p15 = 0 and p21 = 1 and pRB = 0 and Myc = 1 and CyclinD1 = 1 and E2F1 = 1 and CHK1 = 0; otherwise 0
   inputs: GSK3 (inhibits), YAP (activates), p15 (inhibits), p21 (inhibits), pRB (inhibits), Myc (activates), CyclinD1 (activates), E2F1 (activates), CHK1 (inhibits)
- E2F1: level 1 if YAP = 0 and pRB = 0 and Myc = 1 and E2F1 = 1 and CyclinA = 0 and CAD = 0 or YAP = 1 and pRB = 0 and Myc = 0 and E2F1 = 1 and CyclinA = 0 and CAD = 0 or YAP = 1 and pRB = 0 and Myc = 1 and CyclinA = 0 and CAD = 0; otherwise 0
   inputs: YAP (activates), pRB (inhibits), Myc (activates), E2F1 (activates), CyclinA (inhibits), CAD (inhibits)
- CyclinE: level 1 if pRB = 0 and p27Kip1 = 0 and E2F1 = 1 and Cdc6 = 1 and Pre_RC = 1 and CHK1 = 0 and Casp3 = 0; otherwise 0
   inputs: pRB (inhibits), p27Kip1 (inhibits), E2F1 (activates), Cdc6 (activates), Pre_RC (activates), CHK1 (inhibits), Casp3 (inhibits)
- ORC: level 1 if E2F1 = 0 and Cdc6 = 1 and Cdt1 = 1 and Pre_RC = 1 or E2F1 = 1; otherwise 0
   inputs: E2F1 (activates), Cdc6 (activates), Cdt1 (activates), Pre_RC (activates)
- Cdc6: level 1 if E2F1 = 0 and ORC = 1 and Cdc6 = 1 and Cdt1 = 1 and Pre_RC = 1 and CyclinA = 0 and Casp3 = 0 or E2F1 = 0 and ORC = 1 and Cdc6 = 1 and Cdt1 = 1 and Pre_RC = 1 and CyclinA = 1 and f4N_DNA = 0 and Casp3 = 0 or E2F1 = 1 and ORC = 1 and Cdc6 = 0 and Plk1 = 0 and CyclinA = 0 and Casp3 = 0 or E2F1 = 1 and ORC = 1 and Cdc6 = 0 and Plk1 = 0 and CyclinA = 1 and f4N_DNA = 0 and Casp3 = 0 or E2F1 = 1 and ORC = 1 and Cdc6 = 1 and Cdt1 = 0 and Plk1 = 0 and CyclinA = 0 and Casp3 = 0 or E2F1 = 1 and ORC = 1 and Cdc6 = 1 and Cdt1 = 0 and Plk1 = 0 and CyclinA = 1 and f4N_DNA = 0 and Casp3 = 0 or E2F1 = 1 and ORC = 1 and Cdc6 = 1 and Cdt1 = 1 and Pre_RC = 0 and Plk1 = 0 and CyclinA = 0 and Casp3 = 0 or E2F1 = 1 and ORC = 1 and Cdc6 = 1 and Cdt1 = 1 and Pre_RC = 0 and Plk1 = 0 and CyclinA = 1 and f4N_DNA = 0 and Casp3 = 0 or E2F1 = 1 and ORC = 1 and Cdc6 = 1 and Cdt1 = 1 and Pre_RC = 1 and CyclinA = 0 and Casp3 = 0 or E2F1 = 1 and ORC = 1 and Cdc6 = 1 and Cdt1 = 1 and Pre_RC = 1 and CyclinA = 1 and f4N_DNA = 0 and Casp3 = 0; otherwise 0
   inputs: E2F1 (activates), ORC (activates), Cdc6 (activates), Cdt1 (activates), Pre_RC (activates), Plk1 (inhibits), CyclinA (inhibits), f4N_DNA (inhibits), Casp3 (inhibits)
- Cdt1: level 1 if pRB = 0 and Myc = 0 and E2F1 = 1 and CyclinE = 0 and ORC = 1 and Cdc6 = 1 and geminin = 0 or pRB = 0 and Myc = 0 and E2F1 = 1 and CyclinE = 1 and ORC = 1 and Cdc6 = 1 and geminin = 0 and Cdc25A = 0 or pRB = 0 and Myc = 0 and E2F1 = 1 and CyclinE = 1 and ORC = 1 and Cdc6 = 1 and geminin = 0 and Cdc25A = 1 and CyclinA = 0 or pRB = 0 and Myc = 1 and E2F1 = 0 and CyclinE = 0 and ORC = 1 and Cdc6 = 1 and Pre_RC = 1 and geminin = 0 or pRB = 0 and Myc = 1 and E2F1 = 0 and CyclinE = 1 and ORC = 1 and Cdc6 = 1 and Pre_RC = 1 and geminin = 0 and Cdc25A = 0 or pRB = 0 and Myc = 1 and E2F1 = 0 and CyclinE = 1 and ORC = 1 and Cdc6 = 1 and Pre_RC = 1 and geminin = 0 and Cdc25A = 1 and CyclinA = 0 or pRB = 0 and Myc = 1 and E2F1 = 1 and CyclinE = 0 and ORC = 1 and Cdc6 = 1 and geminin = 0 or pRB = 0 and Myc = 1 and E2F1 = 1 and CyclinE = 1 and ORC = 1 and Cdc6 = 1 and geminin = 0 and Cdc25A = 0 or pRB = 0 and Myc = 1 and E2F1 = 1 and CyclinE = 1 and ORC = 1 and Cdc6 = 1 and geminin = 0 and Cdc25A = 1 and CyclinA = 0 or pRB = 1 and Myc = 0 and E2F1 = 1 and CyclinE = 0 and ORC = 1 and Cdc6 = 1 and Pre_RC = 1 and geminin = 0 or pRB = 1 and Myc = 0 and E2F1 = 1 and CyclinE = 1 and ORC = 1 and Cdc6 = 1 and Pre_RC = 1 and geminin = 0 and Cdc25A = 0 or pRB = 1 and Myc = 0 and E2F1 = 1 and CyclinE = 1 and ORC = 1 and Cdc6 = 1 and Pre_RC = 1 and geminin = 0 and Cdc25A = 1 and CyclinA = 0 or pRB = 1 and Myc = 1 and E2F1 = 0 and CyclinE = 0 and ORC = 1 and Cdc6 = 1 and Pre_RC = 1 and geminin = 0 or pRB = 1 and Myc = 1 and E2F1 = 0 and CyclinE = 1 and ORC = 1 and Cdc6 = 1 and Pre_RC = 1 and geminin = 0 and Cdc25A = 0 or pRB = 1 and Myc = 1 and E2F1 = 0 and CyclinE = 1 and ORC = 1 and Cdc6 = 1 and Pre_RC = 1 and geminin = 0 and Cdc25A = 1 and CyclinA = 0 or pRB = 1 and Myc = 1 and E2F1 = 1 and CyclinE = 0 and ORC = 1 and Cdc6 = 1 and geminin = 0 or pRB = 1 and Myc = 1 and E2F1 = 1 and CyclinE = 1 and ORC = 1 and Cdc6 = 1 and geminin = 0 and Cdc25A = 0 or pRB = 1 and Myc = 1 and E2F1 = 1 and CyclinE = 1 and ORC = 1 and Cdc6 = 1 and geminin = 0 and Cdc25A = 1 and CyclinA = 0; otherwise 0
   inputs: pRB (inhibits), Myc (activates), E2F1 (activates), CyclinE (inhibits), ORC (activates), Cdc6 (activates), Pre_RC (activates), geminin (inhibits), Cdc25A (inhibits), CyclinA (inhibits)
- Pre_RC: level 1 if ORC = 1 and Cdc6 = 1 and Cdt1 = 1 and Replication = 0 or ORC = 1 and Cdc6 = 1 and Cdt1 = 1 and Replication = 1 and f4N_DNA = 0; otherwise 0
   inputs: ORC (activates), Cdc6 (activates), Cdt1 (activates), Replication (inhibits), f4N_DNA (inhibits)
- geminin: level 1 if E2F1 = 1 and pAPC = 0 and Cdh1 = 0 or E2F1 = 1 and pAPC = 1 and Cdc20 = 0 and Cdh1 = 0; otherwise 0
   inputs: E2F1 (activates), pAPC (inhibits), Cdc20 (inhibits), Cdh1 (inhibits)
- CyclinA_mRNA: level 1 if pRB = 0 and E2F1 = 0 and FoxM1 = 1 and CAD = 0 or pRB = 0 and E2F1 = 1 and CAD = 0 or pRB = 1 and FoxM1 = 1 and CAD = 0; otherwise 0
   inputs: pRB (inhibits), E2F1 (activates), FoxM1 (activates), CAD (inhibits)
- Emi1: level 1 if p21 = 0 and Plk1 = 0 or p21 = 0 and Plk1 = 1 and CyclinB = 0 or p21 = 0 and Plk1 = 1 and CyclinB = 1 and Cdk1 = 0 or p21 = 0 and Plk1 = 1 and CyclinB = 1 and Cdk1 = 1 and U_Kinetochores = 0 and A_Kinetochores = 0 or p21 = 1 and pRB = 0 and Plk1 = 0 or p21 = 1 and pRB = 0 and Plk1 = 1 and CyclinB = 0 or p21 = 1 and pRB = 0 and Plk1 = 1 and CyclinB = 1 and Cdk1 = 0 or p21 = 1 and pRB = 0 and Plk1 = 1 and CyclinB = 1 and Cdk1 = 1 and U_Kinetochores = 0 and A_Kinetochores = 0 or p21 = 1 and pRB = 1 and E2F1 = 1 and Plk1 = 0 or p21 = 1 and pRB = 1 and E2F1 = 1 and Plk1 = 1 and CyclinB = 0 or p21 = 1 and pRB = 1 and E2F1 = 1 and Plk1 = 1 and CyclinB = 1 and Cdk1 = 0 or p21 = 1 and pRB = 1 and E2F1 = 1 and Plk1 = 1 and CyclinB = 1 and Cdk1 = 1 and U_Kinetochores = 0 and A_Kinetochores = 0; otherwise 0
   inputs: p21 (inhibits), pRB (inhibits), E2F1 (activates), Plk1 (inhibits), CyclinB (inhibits), Cdk1 (inhibits), U_Kinetochores (inhibits), A_Kinetochores (inhibits)
- FoxM1: level 1 if YAP = 0 and Myc = 0 and Cdc25A = 0 and Plk1 = 1 and CyclinB = 1 and Cdk1 = 1 or YAP = 0 and Myc = 0 and Cdc25A = 1 and Cdc25B = 0 and Plk1 = 1 and CyclinB = 1 and Cdk1 = 1 or YAP = 0 and Myc = 0 and Cdc25A = 1 and Cdc25B = 1 and Plk1 = 0 and CyclinA = 1 or YAP = 0 and Myc = 0 and Cdc25A = 1 and Cdc25B = 1 and Plk1 = 1 and CyclinA = 0 and CyclinB = 1 and Cdk1 = 1 or YAP = 0 and Myc = 0 and Cdc25A = 1 and Cdc25B = 1 and Plk1 = 1 and CyclinA = 1 or YAP = 0 and Myc = 1 and CyclinE = 0 and Cdc25A = 0 and Plk1 = 1 and CyclinB = 1 and Cdk1 = 1 or YAP = 0 and Myc = 1 and CyclinE = 0 and Cdc25A = 1 and Cdc25B = 0 and Plk1 = 1 and CyclinB = 1 and Cdk1 = 1 or YAP = 0 and Myc = 1 and CyclinE = 0 and Cdc25A = 1 and Cdc25B = 1 and Plk1 = 0 and CyclinA = 1 or YAP = 0 and Myc = 1 and CyclinE = 0 and Cdc25A = 1 and Cdc25B = 1 and Plk1 = 1 and CyclinA = 0 and CyclinB = 1 and Cdk1 = 1 or YAP = 0 and Myc = 1 and CyclinE = 0 and Cdc25A = 1 and Cdc25B = 1 and Plk1 = 1 and CyclinA = 1 or YAP = 0 and Myc = 1 and CyclinE = 1 or YAP = 1 and CyclinE = 0 and Cdc25A = 0 and Plk1 = 1 and CyclinB = 1 and Cdk1 = 1 or YAP = 1 and CyclinE = 0 and Cdc25A = 1 and Cdc25B = 0 and Plk1 = 1 and CyclinB = 1 and Cdk1 = 1 or YAP = 1 and CyclinE = 0 and Cdc25A = 1 and Cdc25B = 1 and Plk1 = 0 and CyclinA = 1 or YAP = 1 and CyclinE = 0 and Cdc25A = 1 and Cdc25B = 1 and Plk1 = 1 and CyclinA = 0 and CyclinB = 1 and Cdk1 = 1 or YAP = 1 and CyclinE = 0 and Cdc25A = 1 and Cdc25B = 1 and Plk1 = 1 and CyclinA = 1 or YAP = 1 and CyclinE = 1; otherwise 0
   inputs: YAP (activates), Myc (activates), CyclinE (activates), Cdc25A (activates), Cdc25B (activates), Plk1 (activates), CyclinA (activates), CyclinB (activates), Cdk1 (activates)
- Cdc25A: level 1 if GSK3 = 0 and pRB = 0 and E2F1 = 0 and CyclinE = 0 and FoxM1 = 1 and CyclinA = 0 and CyclinB = 0 and Cdh1 = 0 and CHK1 = 0 or GSK3 = 0 and pRB = 0 and E2F1 = 0 and CyclinE = 0 and FoxM1 = 1 and CyclinA = 0 and CyclinB = 1 and Cdk1 = 0 and Cdh1 = 0 and CHK1 = 0 or GSK3 = 0 and pRB = 0 and E2F1 = 0 and CyclinE = 0 and FoxM1 = 1 and CyclinA = 0 and CyclinB = 1 and Cdk1 = 1 and Cdh1 = 0 or GSK3 = 0 and pRB = 0 and E2F1 = 0 and CyclinE = 0 and FoxM1 = 1 and CyclinA = 1 and Cdh1 = 0 or GSK3 = 0 and pRB = 0 and E2F1 = 0 and CyclinE = 1 and FoxM1 = 1 and Cdh1 = 0 or GSK3 = 0 and pRB = 0 and E2F1 = 1 and CyclinE = 0 and FoxM1 = 0 and CyclinA = 0 and CyclinB = 0 and Cdh1 = 0 and CHK1 = 0 or GSK3 = 0 and pRB = 0 and E2F1 = 1 and CyclinE = 0 and FoxM1 = 0 and CyclinA = 0 and CyclinB = 1 and Cdk1 = 0 and Cdh1 = 0 and CHK1 = 0 or GSK3 = 0 and pRB = 0 and E2F1 = 1 and CyclinE = 0 and FoxM1 = 0 and CyclinA = 0 and CyclinB = 1 and Cdk1 = 1 and Cdh1 = 0 or GSK3 = 0 and pRB = 0 and E2F1 = 1 and CyclinE = 0 and FoxM1 = 0 and CyclinA = 1 and Cdh1 = 0 or GSK3 = 0 and pRB = 0 and E2F1 = 1 and CyclinE = 0 and FoxM1 = 1 and CyclinA = 0 and CyclinB = 0 and CHK1 = 0 or GSK3 = 0 and pRB = 0 and E2F1 = 1 and CyclinE = 0 and FoxM1 = 1 and CyclinA = 0 and CyclinB = 1 and Cdk1 = 0 and CHK1 = 0 or GSK3 = 0 and pRB = 0 and E2F1 = 1 and CyclinE = 0 and FoxM1 = 1 and CyclinA = 0 and CyclinB = 1 and Cdk1 = 1 or GSK3 = 0 and pRB = 0 and E2F1 = 1 and CyclinE = 0 and FoxM1 = 1 and CyclinA = 1 or GSK3 = 0 and pRB = 0 and E2F1 = 1 and CyclinE = 1 and FoxM1 = 0 and Cdh1 = 0 or GSK3 = 0 and pRB = 0 and E2F1 = 1 and CyclinE = 1 and FoxM1 = 1 or GSK3 = 0 and pRB = 1 and CyclinE = 0 and FoxM1 = 1 and CyclinA = 0 and CyclinB = 0 and Cdh1 = 0 and CHK1 = 0 or GSK3 = 0 and pRB = 1 and CyclinE = 0 and FoxM1 = 1 and CyclinA = 0 and CyclinB = 1 and Cdk1 = 0 and Cdh1 = 0 and CHK1 = 0 or GSK3 = 0 and pRB = 1 and CyclinE = 0 and FoxM1 = 1 and CyclinA = 0 and CyclinB = 1 and Cdk1 = 1 and Cdh1 = 0 or GSK3 = 0 and pRB = 1 and CyclinE = 0 and FoxM1 = 1 and CyclinA = 1 and Cdh1 = 0 or GSK3 = 0 and pRB = 1 and CyclinE = 1 and FoxM1 = 1 and Cdh1 = 0 or GSK3 = 1 and pRB = 0 and E2F1 = 0 and CyclinE = 0 and FoxM1 = 1 and CyclinA = 0 and CyclinB = 1 and Cdk1 = 1 and Cdh1 = 0 or GSK3 = 1 and pRB = 0 and E2F1 = 0 and CyclinE = 0 and FoxM1 = 1 and CyclinA = 1 and Cdh1 = 0 or GSK3 = 1 and pRB = 0 and E2F1 = 0 and CyclinE = 1 and FoxM1 = 1 and Cdh1 = 0 or GSK3 = 1 and pRB = 0 and E2F1 = 1 and CyclinE = 0 and FoxM1 = 0 and CyclinA = 0 and CyclinB = 1 and Cdk1 = 1 and Cdh1 = 0 or GSK3 = 1 and pRB = 0 and E2F1 = 1 and CyclinE = 0 and FoxM1 = 0 and CyclinA = 1 and Cdh1 = 0 or GSK3 = 1 and pRB = 0 and E2F1 = 1 and CyclinE = 0 and FoxM1 = 1 and CyclinA = 0 and CyclinB = 1 and Cdk1 = 1 or GSK3 = 1 and pRB = 0 and E2F1 = 1 and CyclinE = 0 and FoxM1 = 1 and CyclinA = 1 or GSK3 = 1 and pRB = 0 and E2F1 = 1 and CyclinE = 1 and FoxM1 = 0 and Cdh1 = 0 or GSK3 = 1 and pRB = 0 and E2F1 = 1 and CyclinE = 1 and FoxM1 = 1 or GSK3 = 1 and pRB = 1 and CyclinE = 0 and FoxM1 = 1 and CyclinA = 0 and CyclinB = 1 and Cdk1 = 1 and Cdh1 = 0 or GSK3 = 1 and pRB = 1 and CyclinE = 0 and FoxM1 = 1 and CyclinA = 1 and Cdh1 = 0 or GSK3 = 1 and pRB = 1 and CyclinE = 1 and FoxM1 = 1 and Cdh1 = 0; otherwise 0
   inputs: GSK3 (inhibits), pRB (inhibits), E2F1 (activates), CyclinE (activates), FoxM1 (activates), CyclinA (activates), CyclinB (activates), Cdk1 (activates), Cdh1 (inhibits), CHK1 (inhibits)